Mitogen-activated protein kinase signalling pathway
Use of integrative epigenetic and mRNA expression analyses to identify significantly changed genes and functional pathways in osteoarthritic cartilage. A. He, et al. Bone Joint Res. 2018 May;7(5):343-350. PMC5987683, F3

Diagram of the mitogen-activated protein kinase signalling pathway. Rectangular nodes correspond to genes or gene families and their colour indicates mRNA expression (blue means downregulated, red means upregulated). The box to the left of those nodes indicates promoter DNA methylation. The largest peak is shown and an empty box indicates no differential methylation. The bar to the left indicates hypomethylation and the bar which goes from the middle of the box to the right indicates hypermethylation. Small rectangular boxes below the mRNA nodes indicate protein and protein modification expression. Each of those boxes is red, which indicates upregulation.

Automatic matches of the figure's words to Homo sapiens gene names (unchecked): NFKB1, NGF, EGF, FOS, SRF, MOS, MYC, GNA12, RASA1, JUN, ATF2, TP53, TRAF2, FAS, TAB1, MEF2C, CD14, TAB2, HSPB1, ECSIT, ATF4, NLK, BRAF, PTPRR, PPM1A, IK, TNF, TRAF6
